chemokine interleukin 8 7tm a
Organism: Homo sapiens
Source: HPMR, functional category of intercellular communication
Parent category: receptor

Members (30):
1. ACKR3, ACKR4, C5AR1, C5AR2, CCR1, CCR10, CCR2, CCR3, CCR4, CCR5, CCR6, CCR7, CCR8, CCR9, CCRL2, CX3CR1, CXCR1, CXCR2, CXCR3, CXCR4, CXCR5, CXCR6, GPR31, GPR35, HCAR1, HCAR2, HCAR3, OXER1, PTGDR2, XCR1